Reaction: NADH (MNXM10) + FMN (MNXM1364147) = FMNH2 (MNXM1107623) + H(+) (MNXM1) + NAD(+) (MNXM8)
Mass and charge balanced.

The same reaction in each source database:
- BiGG: Reduced FMN + Nicotinamide adenine dinucleotide = FMN C17H19N4O9P + H+ + Nicotinamide adenine dinucleotide - reduced
- KEGG: Reduced FMN + NAD+ <=> FMN + NADH + H+
- SABIO-RK: NAD+ + Reduced FMN = NADH + H+ + Riboflavin-5-phosphate
- ModelSEED: NAD + FMNH2 = NADH + FMN + H+
- VMH: h + Nicotinamide adenine dinucleotide - reduced + FMN => Nicotinamide adenine dinucleotide + Reduced FMN

Names: FMN reductase; FMNH2:NAD+ oxidoreductase; FMN reductase (NADH); NADH-FMN reductase; NADH-dependent FMN reductase; NADH:FMN oxidoreductase; NADH:flavin oxidoreductase; R05705; phenol 2-monooxygenase (NADPH); flavin reductase (NADPH); flavin reductase (NADH); FMN reductase [NAD(P)H]; riboflavin reductase [NAD(P)H]
EC numbers: 1.14.13; 1.14.13.7 (phenol 2-monooxygenase (NADPH)); 1.5.1; 1.5.1.-; 1.5.1.29 (Transferred entry: 1.5.1.38, 1.5.1.39 and 1.5.1.41); 1.5.1.30 (flavin reductase (NADPH)); 1.5.1.36 (flavin reductase (NADH)); 1.5.1.39 (FMN reductase [NAD(P)H]); 1.5.1.41 (riboflavin reductase [NAD(P)H]); 1.5.1.42 (FMN reductase (NADH))
Source identifiers: BiGG FMNRx, KEGG R05705, SABIO-RK 5301, ModelSEED rxn03974, VMH FMNRx
MetaNetX MNXR198820
